Hypothesis model
T Cell-Derived Lymphotoxin Is Essential for the Anti-Herpes Simplex Virus 1 Humoral Immune Response. Kaiting Yang, et al. J Virol. 2018 Jul 15;92(14):e00428-18. PMC6026738, F7

Hypothesis model. After HSV-1 infection, CXCR5 is upregulated and CCR7 is downregulated soon after priming of naive CD4+ T cells by viral antigens. CD4+ CXCR5+ PD-1hi Tfh-like cells will move to the border of T and B cell zone along CXCL13 recruitment gradients. CXCL13 is secreted by follicular dendritic cells; this is regulated by LT-expressing B cells via the LT-LTβR pathway (). After entering the follicle, Tfh-like cells further differentiate into mature Tfh cells, thus facilitating follicular B cells for the GC response, including class switching and somatic hypermutation, to generate high-affinity antibodies (). When staying around the T-B border, Tfh-like cells have high plasticity and may gain Th1 features due to the upregulation of IFN-γ from Th1 or Th1-like cells. LT is highly expressed on Th1 cells. By interaction with LTβR-expressing cells, LT derived from T cells will limit the release of IFN-γ and sustain Tfh-like cells for their further migration and differentiation, thus leading to a balanced helper T cell response. Upregulation of IFN-γ by the LTβR-Ig blockade impairs the sustainability of Tfh-like cells, thus leading to an impaired humoral immune response.

Automatic matches of the figure's words to Homo sapiens gene names (unchecked): CXCR5, BCL6, LTBR, CXCL13
